RHEA:53812: cholestanol + 2 reduced [adrenodoxin] + O2 + 2 H(+) = (25R)-26-hydroxycholestanol + 2 oxidized [adrenodoxin] + H2O

Left side:
- cholestanol [(5α)-cholestan-3β-ol]: CHEBI:86570; formula C27H48O, charge 0; SMILES CC(C)CCC[C@@H](C)[C@H]1CC[C@H]2[C@@H]3CC[C@H]4C[C@@H](O)CC[C@]4(C)[C@H]3CC[C@]12C
- O2 [dioxygen]: CHEBI:15379; formula O2, charge 0; SMILES O=O
- 2 x reduced [adrenodoxin]: GENERIC:9998; reactive part [2Fe-2S](1+) (CHEBI:33738)
- 2 x H(+) [hydron]: CHEBI:15378; formula H, charge 1; SMILES [H+]
Right side:
- (25R)-26-hydroxycholestanol: CHEBI:137688; formula C27H48O2, charge 0; SMILES C[C@@H](CO)CCC[C@@H](C)[C@H]1CC[C@H]2[C@@H]3CC[C@H]4C[C@@H](O)CC[C@]4(C)[C@H]3CC[C@]12C
- H2O [water]: CHEBI:15377; formula H2O, charge 0; SMILES O
- 2 x oxidized [adrenodoxin]: GENERIC:9999; reactive part [2Fe-2S](2+) (CHEBI:33737)
Reaction SMILES (left to right): [H][C@@]12CC[C@]3([H])[C@]([H])(CC[C@@]4(C)[C@@]3([H])CC[C@]4([H])[C@H](C)CCCC(C)C)[C@@]1(C)CC[C@H](O)C2.S1[Fe]S[Fe+]1.S1[Fe]S[Fe+]1.O=O.[H+].[H+]>>[H][C@@]12CC[C@]3([H])[C@]([H])(CC[C@@]4(C)[C@@]3([H])CC[C@]4([H])[C@H](C)CCC[C@@H](C)CO)[C@@]1(C)CC[C@H](O)C2.S1[Fe+]S[Fe+]1.S1[Fe+]S[Fe+]1.[H]O[H]
Status: approved, chemically balanced.

Enzymes curated in Swiss-Prot (4 proteins, 4 organisms):
- Homo sapiens (Human): CYP27A1, Sterol 26-hydroxylase, mitochondrial (Q02318; physiological direction left-to-right; experimental; PMID:28190002)
- Mus musculus (Mouse): Cyp27a1, Sterol 26-hydroxylase, mitochondrial (Q9DBG1; physiological direction left-to-right; by similarity)
- Oryctolagus cuniculus (Rabbit): CYP27A1, Sterol 26-hydroxylase, mitochondrial (P17177; physiological direction left-to-right; by similarity)
- Rattus norvegicus (Rat): Cyp27a1, Sterol 26-hydroxylase, mitochondrial (P17178; physiological direction left-to-right; by similarity)

Literature: PMID:28190002
